AMP biosynthesis via de novo pathway in Drosophila sechellia (Fruit fly)

Class: Purine metabolism

Sub-pathway: AMP from IMP
Step 1 of 2: Adenylosuccinate synthetase, gene GM23154, UniProt B4II68, EC 6.3.4.4
  IMP + L-aspartate + GTP = N(6)-(1,2-dicarboxyethyl)-AMP + GDP + phosphate + 2 H(+) [RHEA:15753]
  Cofactors: Mg(2+)
  Location: Cytoplasm
  Evidence for the pathway: by sequence model
